MNXR115202: branched-chain alpha-ketoacid dehydrogenase kinase

Reaction: a phosphorylated branched-chain 2-keto acid dehydrogenase (MNXM16397) + ADP (MNXM40333) = a branched-chain 2-keto acid dehydrogenase (MNXM16398) + ATP (MNXM3)
Not balanced or not checked.
Compounds:
- a phosphorylated branched-chain 2-keto acid dehydrogenase (MNXM16397; metacycM:Branched-chain-2-keto-acid-deH-P)
- ADP (MNXM40333; chebi:456216), C10H12N5O10P2, charge -3, SMILES NC1=NC=NC2=C1N=CN2[C@@H]1O[C@H](COP(=O)([O-])OP(=O)([O-])[O-])[C@@H](O)[C@H]1O
- a branched-chain 2-keto acid dehydrogenase (MNXM16398; metacycM:Branched-chain-2-keto-acid-deHase)
- ATP (MNXM3; chebi:30616), C10H12N5O13P3, charge -4, SMILES NC1=NC=NC2=C1N=CN2[C@@H]1O[C@H](COP(=O)([O-])OP(=O)([O-])OP(=O)([O-])[O-])[C@@H](O)[C@H]1O
EC numbers: 2.7.11.4 ([3-methyl-2-oxobutanoate dehydrogenase (acetyl-transferring)] kinase)

The same reaction in each source database:
- MetaCyc 2.7.11.4-RXN: ATP + a branched-chain 2-keto acid dehydrogenase = ADP + a phosphorylated branched-chain 2-keto acid dehydrogenase
- ModelSEED rxn17692 (branched-chain alpha-ketoacid dehydrogenase kinase; 2.7.11.4-RXN.c; ATP:[3-methyl-2-oxobutanoate dehydrogenase (acetyl-transferring)] phosphotransferase; BCK; BCKD kinase; BCODH kinase; STK2; [3-methyl-2-oxobutanoate dehydrogenase (acetyl-transferring)] kinase; branched-chain 2-oxo acid dehydrogenase kinase; branched-chain keto acid dehydrogenase kinase; branched-chain oxo acid dehydrogenase kinase (phosphorylating)): ATP + Branched-chain-2-keto-acid-deHase = ADP + Branched-chain-2-keto-acid-deH-P
